Pathway figure: Ingenuity Pathway Assist (IPA) analysis of significant genes involved in cell death
Paper: Intrinsic response of thoracic propriospinal neurons to axotomy. Justin R Siebert, et al. BMC Neurosci. 2010;11:69-69. PMC2894843, F3
Candidate Homo sapiens genes, from OCR of the figure and alias matching: ACE, GSN, LGALS3, FGF2, IL18, MYD88, CSF2RB, CTSL, CTSB, NLRC4, STAT3, ATM, DCN, PTPRO, TSL, CASP3

Caption: Ingenuity Pathway Assist (IPA) analysis of significant genes involved in cell death. Data sets for each time point were uploaded to IPA that consisted of all the genes changed at the Benjamini-Hochberg FDR-corrected P value of 0.05 or less. These data sets were then filtered using IPA software (See Materials and Methods). IPA biological/gene network analysis indicates the interaction of groups of genes with one another and how their expression decreases (in green) or increases (in red) over time. In addition to the visualization of the gene interactions, IPA analysis shows the sub-cellular localization of each of the molecules. See text for details. For conventions and symbols, refer to Ingenuity website legend description https://analysis.ingenuity.com/pa/info/help/help.htm#legend.htm.
